Ligand: Spon2
Organism: Mus musculus
Protein name: Spondin-2

Receptors in cell-cell communication lists:
Itgb2 (Integrin beta-2): listed by Cain 2020, CellTalkDB, ConnectomeDB2025, LIANA mouse consensus, Skelly 2018; inferred from the human pair; PMID 30869196, 16105980
Itgam (Integrin alpha-M): listed by Cain 2020, ConnectomeDB2025, LIANA mouse consensus, Skelly 2018; PMID 16105980, 30869196
Itga4 (Integrin alpha-4): listed by ConnectomeDB2025, LIANA mouse consensus; PMID 16105980, 16917498, 29440144
Itga5 (Integrin alpha-5): listed by ConnectomeDB2025, LIANA mouse consensus; PMID 16917498, 29440144
Itgb1 (Integrin beta-1): listed by ConnectomeDB2025, LIANA mouse consensus; PMID 16917498, 29440144
D3YYP8: listed by OmniPath ligrecextra; PMID 32196115, 16105980, 30869196
E9Q604: listed by OmniPath ligrecextra; PMID 16105980, 30869196
Q3U1U4: listed by OmniPath ligrecextra; PMID 16105980, 30869196